MNXR121386: reaction in the MetaNetX namespace

Reaction: N-acetyl-D-glucosaminyl-N-acetyl-tunicaminyl-uracil (MNXM1100565) + H2O (WATER) = N-acetyl-D-glucosaminyl-tunicaminyl-uracil (MNXM1100887) + acetate (MNXM26)
Mass and charge balanced.
EC numbers: 3.5.1.M4

The same reaction in each source database:
- MetaCyc RXN-18073: N-acetyl-D-glucosaminyl-N-acetyl-tunicaminyl-uracil + H2O => N-acetyl-D-glucosaminyl-tunicaminyl-uracil + acetate
- ModelSEED rxn42034: H2O + GlcNAc-N-acetyl-tunicaminyl-uracil = Acetate + GlcNAc-tunicaminyl-uracil
